MNXR153464: reaction in the MetaNetX namespace

Reaction: Coenzyme ferredoxin 420-2 (oxidized) + N5,N10-methylene-5,6,7,8-tetrahydromethanopterin = 5,10-methenyl-5,6,7,8-tetrahydromethanopterin + Coenzyme ferredoxin 420-2 (reduced)
Not balanced or not checked.

The same reaction in each source database:
- BiGG F4MTSPD: H+ + Coenzyme ferredoxin 420-2 (oxidized) + N5,N10-methylene-5,6,7,8-tetrahydromethanopterin = Coenzyme ferredoxin 420-2 (reduced) + Methenyl-tetrahydrosarcinapterin
